Curated chemical-gene interactions, Comparative Toxicogenomics Database
Organism: Homo sapiens

Effects on cell and tissue processes:
- [aristolochic acid I affects cellular metabolic process] which results in increased abundance of the compound, in Kidney, Cell Line (PMID 33212167)

Compound: aceglutamide (MeSH C032007)
